A mathematical model (Lactococcus lactis)


Species
- ADP: initial 4.9; CHEBI:16761; KEGG C00008
- NAD: initial 6.33; CHEBI:15846; KEGG C00003
- ATP: initial 0.1; CHEBI:15422; KEGG C00002
- NADH: initial 3.67; CHEBI:16908; KEGG C00004
- pyruvate: initial 1; CHEBI:15361; KEGG C00022
- lactate: initial 0.1; fixed; CHEBI:24996; KEGG C00186
- CoA: initial 1; CHEBI:15346; KEGG C00010
- halfglucose: initial 30; fixed
- AcCoA: initial 0; CHEBI:15351; KEGG C00024
- AcP: initial 0; CHEBI:15350; KEGG C00227
- Ac: initial 1; fixed; CHEBI:30089; KEGG C00033
- AcO: initial 0; CHEBI:15343; KEGG C00084
- EtOH: initial 1; fixed; CHEBI:16236; KEGG C00469
- AcLac: initial 0; CHEBI:16444; KEGG C00900
- AcetoinIn: initial 0; CHEBI:15688; KEGG C00466
- AcetoinOut: initial 0; fixed; CHEBI:15688; KEGG C00466
- Butanediol: initial 0.01; fixed; CHEBI:16812; CHEBI:16982; KEGG C03046; KEGG C03044
- O2: initial 0.2; fixed; CHEBI:15379; KEGG C00007
- PO4: initial 10; fixed; CHEBI:18367; KEGG C00009

Reactions
1. R1: ADP + NAD + halfglucose => ATP + NADH + pyruvate
   rate = 2 * V_1 * halfglucose / (2 * Kglc_1) * NAD / Knad_1 * ADP / Kadp_1 / ((1 + halfglucose / (2 * Kglc_1) + pyruvate / Kpyr_1) * (1 + NAD / Knad_1 + NADH / Knadh_1) * (1 + ADP / Kadp_1 + ATP / Katp_1))
   with V_1 = 2397, Kglc_1 = 0.1, Knad_1 = 0.1412, Kadp_1 = 0.04699, Kpyr_1 = 2.5, Knadh_1 = 0.08999, Katp_1 = 0.01867
   KEGG map00010
2. R2: NADH + pyruvate => NAD + lactate
   rate = V_2 * (pyruvate * NADH - lactate * NAD / Keq_2) / (Kpyr_2 * Knadh_2) / ((1 + pyruvate / Kpyr_2 + lactate / Klac_2) * (1 + NADH / Knadh_2 + NAD / Knad_2))
   with V_2 = 5118, Keq_2 = 21120.7, Kpyr_2 = 1.5, Knadh_2 = 0.08, Klac_2 = 100, Knad_2 = 2.4
   EC 1.1.1.27, EC 1.1.1.28, KEGG R00703, KEGG R00704, Reactome REACT_178
3. R3: NAD + pyruvate + CoA => NADH + AcCoA
   rate = V_3 * pyruvate / Kpyr_3 * NAD / Knad_3 * CoA / Kcoa_3 * NAD / (NAD + Ki_3 * NADH) / ((1 + pyruvate / Kpyr_3) * (1 + NAD / Knad_3 + NADH / Knadh_3) * (1 + CoA / Kcoa_3 + AcCoA / Kaccoa_3))
   with V_3 = 259, Kpyr_3 = 1, Knad_3 = 0.4, Kcoa_3 = 0.014, Ki_3 = 46.4159, Knadh_3 = 0.1, Kaccoa_3 = 0.008
   EC 1.2.1.51, KEGG R00209
4. R4: AcCoA + PO4 => CoA + AcP
   rate = V_4 * (AcCoA * PO4 - AcP * CoA / Keq_4) / (Kiaccoa_4 * Kpi_4) / (1 + AcCoA / Kiaccoa_4 + PO4 / Kipi_4 + AcP / Kiacp_4 + CoA / Kicoa_4 + AcCoA * PO4 / (Kiaccoa_4 * Kpi_4) + AcP * CoA / (Kacp_4 * Kicoa_4))
   with V_4 = 42, Keq_4 = 0.0065, Kiaccoa_4 = 0.2, Kpi_4 = 2.6, Kipi_4 = 2.6, Kiacp_4 = 0.2, Kicoa_4 = 0.029, Kacp_4 = 0.7
   EC 2.3.1.8, KEGG R00230
5. R5: ADP + AcP => ATP + Ac
   rate = V_5 * (AcP * ADP - Ac * ATP / Keq_5) / (Kadp_5 * Kacp_5) / ((1 + AcP / Kacp_5 + Ac / Kac_5) * (1 + ADP / Kadp_5 + ATP / Katp_5))
   with V_5 = 2700, Keq_5 = 174.217, Kadp_5 = 0.5, Kacp_5 = 0.16, Kac_5 = 7, Katp_5 = 0.07
   EC 2.7.2.1, KEGG R00315
6. R6: NADH + AcCoA => NAD + CoA + AcO
   rate = V_6 * (AcCoA * NADH - CoA * NAD * AcO / Keq_6) / (Kaccoa_6 * Knadh_6) / ((1 + NAD / Knad_6 + NADH / Knadh_6) * (1 + AcCoA / Kaccoa_6 + CoA / Kcoa_6) * (1 + AcO / Kaco_6))
   with V_6 = 97, Keq_6 = 1, Kaccoa_6 = 0.007, Knadh_6 = 0.025, Knad_6 = 0.08, Kcoa_6 = 0.008, Kaco_6 = 10
   EC 1.2.1.10, KEGG R00228
7. R7: NADH + AcO => NAD + EtOH
   rate = V_7 * (AcO * NADH - EtOH * NAD / Keq_7) / (Kaco_7 * Knadh_7) / ((1 + NAD / Knad_7 + NADH / Knadh_7) * (1 + AcO / Kaco_7 + EtOH / Ketoh_7))
   with V_7 = 162, Keq_7 = 12354.9, Kaco_7 = 0.03, Knadh_7 = 0.05, Knad_7 = 0.08, Ketoh_7 = 1
   EC 1.1.1.1, KEGG R00754, Reactome REACT_799
8. R8: 2 pyruvate => AcLac
   rate = V_8 * pyruvate / Kpyr_8 * (1 - AcLac / (pyruvate * Keq_8)) * (pyruvate / Kpyr_8 + AcLac / Kaclac_8)^(n_8 - 1) / (1 + (pyruvate / Kpyr_8 + AcLac / Kaclac_8)^n_8)
   with V_8 = 600, Kpyr_8 = 50, Keq_8 = 9e+12, Kaclac_8 = 100, n_8 = 2.4
   EC 2.2.1.6, KEGG R00006
9. R9: AcLac => AcetoinIn
   rate = V_9 * AcLac / Kaclac_9 / (1 + AcLac / Kaclac_9 + AcetoinIn / Kacet_9)
   with V_9 = 106, Kaclac_9 = 10, Kacet_9 = 100
   KEGG R02947, EC 4.1.1.5
10. R10: AcetoinIn => AcetoinOut
   rate = V_10 * AcetoinIn / Kacet_10 / (1 + AcetoinIn / Kacet_10)
   with V_10 = 200, Kacet_10 = 5
   GO:0015562
11. R11: NADH + AcetoinIn => NAD + Butanediol
   rate = V_11 * (AcetoinIn * NADH - Butanediol * NAD / Keq_11) / (Kacet_11 * Knadh_11) / ((1 + AcetoinIn / Kacet_11 + Butanediol / Kbut_11) * (1 + NADH / Knadh_11 + NAD / Knad_11))
   with V_11 = 105, Keq_11 = 1400, Kacet_11 = 0.06, Knadh_11 = 0.02, Kbut_11 = 2.6, Knad_11 = 0.16
   EC 1.1.1.4, EC 1.1.1.76, KEGG R02344, KEGG R02946
12. R12: ATP => ADP
   rate = V_12 * (ATP / (ADP * Katp_12))^n_12 / (1 + (ATP / (ADP * Katp_12))^n_12)
   with V_12 = 900, Katp_12 = 6.196, n_12 = 2.58
   GO:0016887
13. R13: NADH + O2 => NAD
   rate = V_13 * NADH * O2 / (Knadh_13 * Ko_13) / ((1 + NADH / Knadh_13 + NAD / Knad_13) * (1 + O2 / Ko_13))
   with V_13 = 118, Knadh_13 = 0.041, Ko_13 = 0.2, Knad_13 = 1
   GO:0006116
14. R14: AcLac => AcetoinIn
   rate = k_14 * AcLac
   with k_14 = 0.0003

This is Hoefnagel2002_PyruvateBranches (BioModels BIOMD0000000017).

Organism: Lactococcus lactis
Publication: PMID 11932446
Annotated as: GO:0006090, GO:0006089, GO:0006082, KEGG map00620, KEGG map00650

This a model from the article:
Metabolic engineering of lactic acid bacteria, the combined approach: kinetic modelling, metabolic control and experimental analysis.
Hoefnagel MH, Starrenburg MJ, Martens DE, Hugenholtz J, Kleerebezem M, Van Swam II, Bongers R, Westerhoff HV, Snoep JL Microbiology2002 Apr; 148(4):1003-13 11932446,
Abstract:
Everyone who has ever tried to radically change metabolic fluxes knows that it is often harder to determine which enzymes have to be modified than it is to actually implement these changes. In the more traditional genetic engineering approaches ’bottle-necks’ are pinpointed using qualitative, intuitive approaches, but the alleviation of suspected ’rate-limiting’ steps has not often been successful. Here the authors demonstrate that a model of pyruvate distribution in Lactococcus lactis based on enzyme kinetics in combination with metabolic control analysis clearly indicates the key control points in the flux to acetoin and diacetyl, important flavour compounds. The model presented here (available at http://jjj.biochem.sun.ac.za/wcfs.html) showed that the enzymes with the greatest effect on this flux resided outside the acetolactate synthase branch itself. Experiments confirmed the predictions of the model, i.e. knocking out lactate dehydrogenase and overexpressing NADH oxidase increased the flux through the acetolactate synthase branch from 0 to 75% of measured product formation rates.
The paper does not have any figure to be put as a curation figure in the BioModels database. The model does reproduce the fluxes and control-coefficients given in Figure 2 and Table 4. To reproduce the results, the model was changed from the description in the article according to the model on JWS: the parameter Kmpyr was changed to 2.5 from 25. The equillibrium constant for PTA reaction (R4) was changed from 0.0281 to 0.0065. The Km for oxygen in the NOX reaction (R13) was changed from 0.01 to 0.2. Slight deviations between the values in the article and the model results may stem from different algorithms used for finding the steady state.